# ArgRS-GlnRS-AIMP1 complex

Organism: Homo sapiens
Source: CORUM
Purification: x-ray crystallography
Reference: PMID 25288775

Subunits (3):
- AIMP1 (aminoacyl tRNA synthetase complex interacting multifunctional protein 1): Aminoacyl tRNA synthase complex-interacting multifunctional protein 1
- QARS1 (glutaminyl-tRNA synthetase 1): Glutamine--tRNA ligase
- RARS1 (arginyl-tRNA synthetase 1): Arginine--tRNA ligase, cytoplasmic

Functions: tRNA aminoacylation for protein translation; aminoacyl-tRNA synthetase multienzyme complex
